# A0A338P7D0
Organism: Mus musculus

Receptors in cell-cell communication lists:
- Adra2a (Alpha-2A adrenergic receptor): listed by OmniPath ligrecextra; PMID 32196115
- Bdkrb1 (B1 bradykinin receptor): listed by OmniPath ligrecextra; stimulation; PMID 10422787, 8856107, 9111052, 8063797, 9313952, 34518695, 8735629
- Bdkrb2 (B2 bradykinin receptor): listed by OmniPath ligrecextra; stimulation; PMID 8302267, 8063797, 9203620, 35132089, 34518695, 28966616
- Cd93 (Complement component C1q receptor): listed by OmniPath ligrecextra; PMID 8710908, 12213329
- D3YYP8: listed by OmniPath ligrecextra; PMID 10845911
- E9Q604: listed by OmniPath ligrecextra; PMID 32196115, 10845911
- G5E8D5: listed by OmniPath ligrecextra; PMID 32196115
- Gp1ba (Platelet glycoprotein Ib alpha chain): listed by OmniPath ligrecextra; PMID 9269768
- Gpr135 (G protein-coupled receptor 135): listed by OmniPath ligrecextra; stimulation; PMID 14530218, 1374385
- Mtnr1a (Melatonin receptor type 1A): listed by OmniPath ligrecextra; PMID 32196115
- Plaur (Urokinase plasminogen activator surface receptor): listed by OmniPath ligrecextra; PMID 14764580
- Q3U1U4: listed by OmniPath ligrecextra; PMID 32196115, 10845911
- Rxfp4 (Relaxin-3 receptor 2): listed by OmniPath ligrecextra; PMID 14530218
- Sdc2 (Syndecan-2): listed by OmniPath ligrecextra; PMID 32196115, 10843988